An enzyme

[Reaction]
- (S)-2-hydroxy-2-phenylacetate + a 5,6,7,8-tetrahydropteridine + O2 = (S)-4-hydroxymandelate + a 4a-hydroxy-5,6,7,8-tetrahydropteridine

[Reactions in KEGG]
- (S)-Mandelate + Tetrahydropteridine + Oxygen <=> (S)-4-Hydroxymandelate + 4a-Hydroxy-5,6,7,8-tetrahydropteridine (R03794)

[Substrates]
- (S)-2-hydroxy-2-phenylacetate; 5,6,7,8-tetrahydropteridine; O2

[Products]
- (S)-4-hydroxymandelate; 4a-hydroxy-5,6,7,8-tetrahydropteridine

[Pathways]
- Aminobenzoate degradation (map00627)
- Microbial metabolism in diverse environments (map01120)

This enzyme is mandelate 4-monooxygenase.
EC 1.14.16.6
Class: Oxidoreductases > Acting on paired donors, with incorporation or reduction of molecular oxygen > With reduced pteridine as one donor, and incorporation of one atom of oxygen into the other donor
Systematic name: (S)-2-hydroxy-2-phenylacetate,tetrahydropteridine:oxygen oxidoreductase (4-hydroxylating)
Also called: L-mandelate 4-hydroxylase; mandelic acid 4-hydroxylase

[Comment]
- Requires Fe2+. The enzyme has been characterized from the bacterium Pseudomonas putida. The 4a-hydroxytetrahydropteridine formed can dehydrate to 6,7-dihydropteridine, both spontaneously and by the action of EC 4.2.1.96, 4a-hydroxytetrahydrobiopterin dehydratase. The 6,7-dihydropteridine must be enzymically reduced back to tetrahydropteridine, by EC 1.5.1.34, 6,7-dihydropteridine reductase, before it slowly rearranges into the more stable but inactive compound 7,8-dihydropteridine.

[History]
- EC 1.14.16.6 created 1984, modified 2020

[References]
- Bhat SG and Vaidyanathan CS. Purifications and properties of L-mandelate- 4-hydroxylase from Pseudomonas convexa. Arch Biochem Biophys 176:314-23 (1976) PMID:9909
